Target: ABHD16A
Organism: Homo sapiens
Identifier: O95870
Protein name: Phosphatidylserine lipase ABHD16A

Regulation collected from pathway and interaction resources:
- hsa-miR-4646-5p targets the mRNA of ABHD16A [miRTarBase; PMID 33875796]
- Binding partners, no direction known: ATP5MC3 [HPRD, SPIKE; PMID 14667819, 17145710]; DNAJC1 [HPRD, SPIKE; PMID 14667819, 17145710]; DTX2 [HuRI, IntAct; PMID 25416956, 31515488, 32296183]; GPRC5C [HPRD, SPIKE; PMID 14667819, 16189514]; HM13 [HPRD, SPIKE; PMID 14667819, 17145710]; HNRNPA1 [HPRD, SPIKE; PMID 14667819, 16189514]; IFITM1 [HPRD, SPIKE; PMID 14667819, 16189514]; PILRB [HPRD, SPIKE; PMID 14667819, 17145710]; RETREG3 [HuRI, IntAct; PMID 25416956, 29892012, 32296183]; RNF5 [HPRD, HuRI, IntAct, SPIKE; PMID 14667819, 25416956, 32296183, 16189514]; SAFB [HPRD, SPIKE; PMID 14667819, 17145710]; SPAG7 [HPRD, SPIKE; PMID 14667819, 16189514]; TMEM147 [HPRD, HuRI, IntAct, SPIKE; PMID 14667819, 32296183, 17145710]; TMEM222 [HPRD, SPIKE; PMID 14667819, 17145710]; UPF1 [HPRD, SPIKE; PMID 15231747, 17145710]

Intercellular roles and location: transmembrane